Reaction: Rtotalcoa c (MNXM4801) = CoA (MNXM727276) + Rtotal c (MNXM739608)
Not balanced or not checked.
Compounds:
- Rtotalcoa c (MNXM4801; biggM:Rtotalcoa), C22H31N7O17P3S*, charge -4, SMILES [*]C(=O)SCCNC(=O)CCNC(=O)[C@H](O)C(C)(C)COP(=O)([O-])OP(=O)([O-])OC[C@H]1O[C@@H](N2C=NC3=C2N=CN=C3N)[C@H](O)[C@@H]1OP(=O)([O-])[O-]
- CoA (MNXM727276; chebi:57287), C21H32N7O16P3S, charge -4, SMILES CC(C)(COP(=O)([O-])OP(=O)([O-])OC[C@H]1O[C@@H](N2C=NC3=C2N=CN=C3N)[C@H](O)[C@@H]1OP(=O)([O-])[O-])[C@@H](O)C(=O)NCCC(=O)NCCS
- Rtotal c (MNXM739608; biggM:Rtotal), CO2*, charge -1, SMILES [*]C(=O)[O-]

The same reaction in each source database:
- BiGG: Rtotalcoa c = Coenzyme A + Rtotal c

Names: R group coenzyme a ligase

Source identifiers: BiGG ARTCOAL1
MetaNetX MNXR151639
